IMP biosynthesis via de novo pathway in Bifidobacterium longum subsp. infantis (strain ATCC 15697 / DSM 20088 / JCM 1222 / NCTC 11817 / S12)

Class: Purine metabolism

Sub-pathway: 5-amino-1-(5-phospho-D-ribosyl)imidazole from N(2)-formyl-N(1)-(5-phospho-D-ribosyl)glycinamide
Step 2 of 2: Phosphoribosylformylglycinamidine cyclo-ligase, gene purM (Blon_1959), UniProt B7GU81, EC 6.3.3.1
  2-formamido-N(1)-(5-O-phospho-beta-D-ribosyl)acetamidine + ATP = 5-amino-1-(5-phospho-beta-D-ribosyl)imidazole + ADP + phosphate + H(+) [RHEA:23032]
  Location: Cytoplasm
  Evidence for the pathway: by sequence model

Sub-pathway: 5-amino-1-(5-phospho-D-ribosyl)imidazole-4-carboxamide from 5-amino-1-(5-phospho-D-ribosyl)imidazole-4-carboxylate
Step 1 of 2: Phosphoribosylaminoimidazole-succinocarboxamide synthase, gene purC (Blon_1940), UniProt B7GU64, EC 6.3.2.6
  5-amino-1-(5-phospho-D-ribosyl)imidazole-4-carboxylate + L-aspartate + ATP = (2S)-2-[5-amino-1-(5-phospho-beta-D-ribosyl)imidazole-4-carboxamido]succinate + ADP + phosphate + 2 H(+) [RHEA:22628]
  Evidence for the pathway: by sequence model
